Organisms with evidence: Gracilariopsis lemaneiformis, Phanerodontia chrysosporium
Source: MetaCyc
The source copy stores no step order; order and directions below are inferred from shared metabolites.

Reaction steps:
1. a (1→4)-α-D-glucan => 1,5-anhydro-D-fructose + D-glucopyranose (EC 4.2.2.13)
   enzyme: alpha-1,4-glucan lyase [Gracilariopsis lemaneiformis], encoded by Ag111 (Q9STC1)
2. 1,5-anhydro-D-fructose => ascopyrone M + H2O (EC 4.2.1.111)
   enzyme: 1,5-anhydro-D-fructose dehydratase [Phanerochaete chrysosporium], encoded by AUDH1 (P84193)
   enzyme: 1,5-anhydro-D-fructose dehydratase, encoded by AFDH
3. ascopyrone M => ascopyrone P (EC 5.3.2.7)
   enzyme: ascopyrone tautomerase, encoded by APTM
4. ascopyrone M => microthecin (EC 4.2.1.111)
   enzyme: ascopyrone M isomerase [Phanerochaete chrysosporium], encoded by AUDH1 (P84193)
   follows step 2

Genes (4): Ag111, AUDH1, AFDH, APTM

This is the pathway glycogen degradation III (via anhydrofructose)

Identifier: PWY-7662
Synonyms: the anhydrofructose pathway
Pathway class: Glycogen Degradation
Expected taxonomic range: Gracilariales; Fungi
